BPIFC, BPI fold containing family C (Homo sapiens)

Lipid-related gene in the LIPID MAPS Proteome Database (LMP006719). Gene ID 254240. UniProt Q8NFQ6.

Synonyms: BPIL2
Alternate names: BPI fold-containing family C protein; BPI-like 2; bactericidal/permeability-increasing protein-like 2
Map Location: 22q12.3
Similarity: Belongs to the BPI/LBP/Plunc superfamily. BPI/LBP family.
Subcellular Location: Secreted .
Tissue Specificity: Detected in the basal layer of the epidermis from inflammatory skin from psoriasis patients, but not in normal skin.
GO function: lipopolysaccharide binding (NAS); phospholipid binding (NAS)
GO component: extracellular region (IEA)
Domains: Bactericidal permeability-increasing protein, alpha/beta domain; Lipid-binding serum glycoprotein, C-terminal; Lipid-binding serum glycoprotein, N-terminal; Lipid-binding serum glycoprotein, conserved site